Complex: High-throughput cluster 273
Organism: Saccharomyces cerevisiae S288C
Source: YHTP2008, clusters from affinity purification and mass spectrometry

Subunits:
CLU1
FAS1
GCN1
MDN1
RPA135
RPB2
RPN2
SAM1
TUB3
YHR020W

Related known complex: eukaryotic translation initiation factor 3 complex; Fatty Acid Synthetase Complex; Tubulin Complex; 19/22S regulator; Gcn1p-Gcn20p-Gcn2p Complex; RNA polymerase I; RNA polymerase II